MNXR107396: cyclohexanone:(acceptor) 2-oxidoreductase

Reaction: Reduced acceptor (MNXM1102419) + cyclohex-2-enone (MNXM4541) = cyclohexanone (MNXM835) + Acceptor (MNXM8975)
Not balanced or not checked.
EC numbers: 1.3.99.14 (cyclohexanone dehydrogenase)

The same reaction in each source database:
- KEGG R02234 (cyclohexanone:(acceptor) 2-oxidoreductase): Cyclohexanone + Acceptor <=> Cyclohex-2-enone + Reduced acceptor
